Influenza B virus B/Wisconsin/1/2010) antigen (MDCK cell derived, propiolactone inactivated) Drug Metabolism (SMP0129520)

Organism: Homo sapiens
Category: Metabolite Pathway / Metabolic

Compounds and other labels in the diagram
Amino acids; Antigen; Protein